A compound

Properties
  Formula: C16H16O4
  Exact mass: 272.1049
  Mol weight: 272.29

Classification
  Lipids > PK  Polyketides > PK13 Aromatic polyketides > PK1303 Benzoisochromanquinones

Name of this compound: Eleutherin
KEGG compound C10340

Cross-references
  CAS: 478-36-4
  PubChem: 12526
  KNApSAcK: C00002821
  NIKKAJI: J86.425K
